echinatin biosynthesis

Source: MetaCyc pathway diagram

Identifier: PWY-6325

Processes:
1. isoliquiritigenin => (2S)-liquiritigenin
   catalysed by: chalcone isomerase (inhibited by p-hydroxymercuribenzoate); chalcone isomerase (CHI-2); CHI-1; chalcone isomerase; chalcone isomerase (inhibited by 2',4'-dimethoxy 4-hydroxy chalcone, (2S)-naringenin, kievitone, coumestrol, kaempferol, quercetin); CHI-3
2. (2S)-liquiritigenin + O2 + NAD(P)H => NAD(P)+ + licodione + H2O
   catalysed by: licodione synthase
3. SAM + licodione => H+ + SAH + 2'-O-methyllicodione
   catalysed by: licodione 2'-O-methyltransferase
4. 2'-O-methyllicodione => echinatin
